Gut microbiota/REV-ERBA/NFKB axis
Exploring the Impact of the Gut Microbiota/REV-ERBα/NF-κB Axis on the Circadian Rhythmicity of Gout Flares from a Chronobiological Perspective. Hao Wang, et al. J Inflamm Res. 2025;18(NA). PMC12184778, F1

Gut microbiota/REV-ERBα/NF-κB axis. Derivatives (such as LPS) and metabolites (such as SCFAs) of the gut microbiota influence the NF-κB signaling pathway by modulating the priming and activation steps of the NLRP3 inflammasome. On one hand, after LPS is recognized and bound by TLR4, IKKα, IKKβ, and NEMO are activated within the cell under the induction of TRIF. This leads to the phosphorylation and subsequent degradation of IκBα. NF-κB itself and its p65/RelA subunit then translocate to the nucleus, where they participate in the synthesis of the NLRP3 inflammasome and various inflammatory factors. On the other hand, SCFAs enter cells via GPR43. Butyrate inhibits the phosphorylation and nuclear translocation of NF-κB p65, thereby blocking the NF-κB signaling pathway. In contrast, acetate induces the production of ROS, which promotes the activation of the NLRP3 inflammasome. The transcription and expression of Platr4 and NFIL3 oscillate diurnally under the regulation of REV-ERBα, thereby influencing the NF-κB signaling pathway. The former inhibits the transcription of NLRP3 inflammasome components to prevent the release of inflammatory factors, while the latter enhances the activity of the NF-κB signaling pathway by inhibiting the transcription of IκBα

Text mining of the figure suggests these Homo sapiens genes: TNF, IRF6, TLR4, TNFRSF1A, TRIM69, TICAM1, TRAF1, TRAF2, TRAF3, TRAF4, TRAF5, TRAF6, TRAF7, IKBKB, IKBKG, CHUK, RELA, SYT1, GORASP1, WNK1, NFKB1, NFKBIA, NR1D1, FFAR2, STS, PYCARD, NLRP3, CTSA, CTSB, CTSC, CTSD, CTSE, CTSF, CTSG, CTSH, CTSK, CTSL, CTSO, CTSS, CTSV, CTSW, CTSZ, BCKDHA, IL18
